A biochemical reaction

Equation
3'-Phosphoadenylyl sulfate + 2-Methoxy-17beta-estradiol <=> Adenosine 3',5'-bisphosphate + 2-Methoxyestradiol-17beta 3-sulfate

Compounds
- 3'-Phosphoadenylyl sulfate (C00053, C10H15N5O13P2S)
- Adenosine 3',5'-bisphosphate (C00054, C10H15N5O10P2)
- 2-Methoxy-17beta-estradiol (C05302, C19H26O3)
- 2-Methoxyestradiol-17beta 3-sulfate (C08359, C19H26O6S)

Substrate-product pairs
- 3'-Phosphoadenylyl sulfate / Adenosine 3',5'-bisphosphate (RC00007)
- 2-Methoxy-17beta-estradiol / 2-Methoxyestradiol-17beta 3-sulfate (RC00128)

Pathways
- Steroid hormone biosynthesis (map00140)

Name of this reaction: 3'-phosphoadenylylsulfate:phenolic-steroid sulfotransferase
KEGG reaction R00537

Enzymes
- steroid sulfotransferase (EC 2.8.2.15)
